Pathway figure: Transcriptome analysis of Petunia axillaris flowers reveals genes involved in morphological differentiation and metabolite transport
Paper: Transcriptome analysis of Petunia axillaris flowers reveals genes involved in morphological differentiation and metabolite transport. Ikuko Amano, et al. PLoS One. 2018;13(6):e0198936. PMC6002047, F3

Caption: VBPs are biosynthesized via the shikimate pathway, and C6-C1, C6-C2 and C6-C3 pathways. Biosynthetic enzymes, e.g., 3-deoxy-D-arabino-heptulosonate-7-phosphate synthase (DAHPS), 5-enolpyruvylshikimate-3-phosphate synthase (EPSPS), chorismate mutase 1 (CM1), arogenate dehydratase (ADT), phenylacetaldehyde synthase (PAAS), phenylalanine ammonia lyase (PAL), cinnamate 4-hydroxylase (C4H), 4-coumarate: CoA ligase (4CL), caffeoyl-CoA O-methyltransferase (CCoAOMT), coniferyl alcohol acetyltransferase (CFAT), isoeugenol synthase (IGS), eugenol synthase (EGS), cinnamoyl-CoA ligase (CNL), cinnamoyl-CoA hydratase/dehydrogenase (CHD), 3-ketoacyl-CoA thiolase (KAT), benzoyl-CoA:benzyl alcohol/2-phenylethanol benzoyltransferase (BPBT), S-adenosyl-L-methionine:benzoic acid/salicylic acid carboxyl methyltransferase (BSMT), are involved. Black continuous lines represent one enzymatic step, whereas black dotted lines represent multiple enzymatic steps.
